Phosphorus Metabolism

ModelSEED model template for Gram-positive bacteria, version 7. Each reaction is followed by the functional roles that bring it into a model.

H2O + Glycerone-phosphate => Phosphate + Glycerone (rxn00743; conditional)
  requires: Alkaline phosphatase (EC 3.1.3.1)
H2O [cytosol] + ATP [cytosol] + Phosphate [extracellular] => ADP [cytosol] + 2 Phosphate [cytosol] + H+ [cytosol] (rxn05145; conditional)
  requires: (Phosphate ABC transporter, periplasmic phosphate-binding protein PstS (TC 3.A.1.7.1) AND Phosphate transport system permease protein PstC (TC 3.A.1.7.1) AND Phosphate transport system permease protein PstA (TC 3.A.1.7.1) AND Phosphate transport ATP-binding protein PstB (TC 3.A.1.7.1) AND Phosphate ABC transporter, periplasmic phosphate-binding protein pstS AND Phosphate ABC transporter, permease protein PstA (TC 3.A.1.7.1) AND Phosphate ABC transporter, ATP-binding protein PstB (TC 3.A.1.7.1) AND Phosphate ABC transporter, substrate-binding protein PstS (TC 3.A.1.7.1) AND Phosphate ABC transporter, permease protein PstC (TC 3.A.1.7.1)) OR Putative periplasmic phosphate-binding protein PstS, Mycoplasma type OR ABC transporter, ATP-binding protein
Phosphate [cytosol] + H+ [cytosol] => Phosphate [extracellular] + H+ [extracellular] (rxn05312; conditional)
  requires: Probable low-affinity inorganic phosphate transporter OR Low-affinity inorganic phosphate transporter
PPi [cytosol] + H+ [cytosol] => PPi [extracellular] + H+ [extracellular] (rxn11268; conditional)
  requires: Probable low-affinity inorganic phosphate transporter OR Low-affinity inorganic phosphate transporter